Roles of PFKFB3 in different cancer cells
Roles of PFKFB3 in cancer. Linlin Shi, et al. Signal Transduct Target Ther. 2017;2:17044. PMC5701083, F3

Roles of PFKFB3 in different cancer cells. High levels of the PFKFB3 isoenzyme have been proven to promote the oncogenesis, proliferation and survival of cancer cells. Elevated PFKFB3 in CSCs has been estimated to be related to distant metastasis and poor clinical outcome. PFKFB3 is apparently induced by hypoxia in CSCs. Silencing of PFKFB3 impairs vessel sprouting due to defects in both migrating tip and proliferating stalk cells. PFKFB3, compartmentalized with F-actin in lamellipodia, provide ATPs for vascular sprouting, and VEGFR2 induces PFKFB3 and activates Notch signaling. Immune cells shift from OXPHO to glycolysis when activated. The TLR/PI3K/Akt signaling pathway controls this shift in DC cells. In T cells, PFKFB3 is induced downstream by the TCR/CD28 receptor. PFKFB3 expression is increased by the transcription factors HIF1α, C/EBPβ and Sp1 in macrophages, and the PFKFB3 enzyme is phosphorylated by AMPK.

Text mining of the figure suggests these Homo sapiens genes: CD28, PFKFB3, SP1
Text mining of the figure suggests these Mus musculus genes: Cd28, Pfkfb3, tip, Sp1, Hif1a
